Organism: Nostoc sp. (strain PCC 7120 / SAG 25.82 / UTEX 2576)

Member: Putative 8-amino-7-oxononanoate synthase, gene bioF (all0374), UniProt Q8YZT3, EC 2.3.1.47
  6-carboxyhexanoyl-[ACP] + L-alanine + H(+) = (8S)-8-amino-7-oxononanoate + holo-[ACP] + CO2 [RHEA:42288]
  Cofactors: pyridoxal 5'-phosphate
  Function: Catalyzes the decarboxylative condensation of pimeloyl-[acyl-carrier protein] and L-alanine to produce 8-amino-7-oxononanoate (AON), [acyl-carrier protein], and carbon dioxide.

Sub-pathway: biotin from 7,8-diaminononanoate
Step 2 of 2: Biotin synthase, gene bioB (alr1921), UniProt Q8YVQ3, EC 2.8.1.6
  (4R,5S)-dethiobiotin + (sulfur carrier)-SH + 2 reduced [2Fe-2S]-[ferredoxin] + 2 S-adenosyl-L-methionine = (sulfur carrier)-H + biotin + 2 5'-deoxyadenosine + 2 L-methionine + 2 oxidized [2Fe-2S]-[ferredoxin] [RHEA:22060]
  Cofactors: [4Fe-4S] cluster, [2Fe-2S] cluster
  Evidence for the pathway: by sequence model

Pathway: biotin biosynthesis (cofactor biosynthesis) in Nostoc sp. (strain PCC 7120 / SAG 25.82 / UTEX 2576).
